# ADCY6
Organism: Homo sapiens
Protein name: Adenylate cyclase type 6

Ligands in cell-cell communication lists:
- GNAS (Protein ALEX): listed by NicheNet v2